Pathway figure: Proposed role for DnmZ nitrososynthase in baumycin acetal biosynthetic pathway
Paper: Nitrososynthase triggered oxidative carbon-carbon bond cleavage in baumycin biosynthesis. Ahmad Al-Mestarihi, et al. J Am Chem Soc. ;135(31):11457-11460. PMC3786440, F2
